Pathway figure: Rigosertib and Cholangiocarcinoma: A Cell Cycle Affair
Paper: Rigosertib and Cholangiocarcinoma: A Cell Cycle Affair. Alessio Malacrida, et al. Int J Mol Sci. 2022 Jan;23(1):213. PMC8745771, F1
Automatic matches of the figure's words to Homo sapiens gene names (unchecked): CDK1, PLK1, CDC20, APC

Caption: Cyclin B ubiquitination and proteasome degradation pathway.
